# PPIE
Organism: Homo sapiens
Identifier: Q9UNP9
Protein name: Peptidyl-prolyl cis-trans isomerase E

Regulation collected from pathway and interaction resources:
ATR (Serine/threonine-protein kinase ATR) acts on PPIE [SPIKE; PMID 18077418]
Signalling regulators without a cited paper, each activates PPIE: BUB1, STK17A [Wang]
Binding partners, no direction known: AQR [DIP, HINT, IntAct; PMID 25599396, 28076346, 33961781, 35705093]; KMT2A [BioGRID, HINT, HPRD, IntAct, Lit-BM-17, SPIKE; PMID 18676843, 11313484, 20541251, 37075125, 12829790, 17145710]; PHYHIP [HPRD, SPIKE; PMID 16169070]; SF3A2 [DIP, HINT; PMID 25599396, 29360106, 33243851]; XAB2 [HINT, HPRD, HuRI, IntAct, Lit-BM-17, SPIKE; PMID 28076346, 29301961, 29360106, 30728453, 33007253, 33243851, 33961781, 35705093, 36867703, 37165190, 16189514, 22365833, 25416956, 32296183, 26186194]

Intercellular roles and location: ecm, extracellular, intracellular